Organism: Schizosaccharomyces pombe 972h-

Components:
1. top3 (DNA topoisomerase 3, UniProt O60126)
2. rqh1 (ATP-dependent DNA helicase hus2/rqh1, UniProt Q09811)
3. rmi1 (RecQ-mediated genome instability protein 1, UniProt Q10160)

EC: 5.6.2.1, 5.6.2.4
Rhea reactions: RHEA:13065
Evidence: physical interaction evidence used in manual assertion (ECO:0000353)
References: PMID 12724426, PMID 15702347, PMID 32541066

Complex: RecQ helicase-Topo III complex
Complex Portal accession: CPX-26686

Required for the repair of a two-ended DSB, the complex may contribute to DSB end resection by facilitating the formation of a single-strand 3' overhang on which the homologous recombination (HR) factor Rad51 (P36601) filament assembles. The complex may also contribute to the unwinding of strand invasion after extension of the invading 3' end by DNA synthesis to promote DSB repair by synthesis-dependent strand annealing, as well as reversal of strand invasion prior to 3' end extension.

Gene Ontology: RecQ family helicase-topoisomerase III complex (GO:0031422); DNA topoisomerase type I (single strand cut, ATP-independent) activity (GO:0003917); 3'-5' DNA helicase activity (GO:0043138)